Lrriq1 mouse PMID:36129630
Organism: Mus musculus
Type: Gene Ontology causal activity model

Steps, upstream to downstream:
1. activity of Lrriq1 [PMID 36129630]
   is causally upstream of or within gene expression [PMID 36129630]
2. activity of Lrriq1 [PMID 36129630]
   is causally upstream of or within sperm motility [PMID 36129630]
3. activity of Lrriq1 [PMID 36129630]
   is causally upstream of or within single fertilization [PMID 36129630]
4. activity of Lrriq1 [PMID 36129630]
   is causally upstream of or within step 5 (apoptotic process) [PMID 36129630]
5. apoptotic process
   occurs in: sperm [PMID 36129630]

Gene products: Lrriq1